IL29: innate immunity interactions
Curated in InnateDB. Organism: Homo sapiens.

Complex of 3 interactors (physical association; IL29 dna). electrophoretic mobility supershift assay, epithelial cell, cervical cancer cell line, PMID 17204473
IL29 interacts with IRF3 (physical association; IL29 dna). affinity chromatography technology, dendritic cell, monocyte-derived dendritic cell, PMID 17785777
IL29 interacts with NFKB2 (physical association; IL29 dna). affinity chromatography technology, dendritic cell, monocyte-derived dendritic cell, PMID 17785777
IL29 interacts with RELA (physical association; IL29 dna). affinity chromatography technology, dendritic cell, monocyte-derived dendritic cell, PMID 17785777
IL29 interacts with RELB (physical association; IL29 dna). affinity chromatography technology, dendritic cell, monocyte-derived dendritic cell, PMID 17785777
IRF1 interacts with IL29 (physical association; IRF1 dna, IL29 dna). affinity chromatography technology, dendritic cell, monocyte-derived dendritic cell, PMID 17785777
IRF1 interacts with IL29 (transcriptional regulation; IL29 dna). pull down, epithelial cell, embryonic kidney cell line, PMID 21398614
IRF7 interacts with IL29 (physical association; IRF7 dna, IL29 dna). affinity chromatography technology, dendritic cell, monocyte-derived dendritic cell, PMID 17785777
IRF7 interacts with IL29 (transcriptional regulation; IL29 dna). pull down, epithelial cell, embryonic kidney cell line, PMID 21398614
IRF8 interacts with IL29 (physical association; IRF8 dna, IL29 dna). affinity chromatography technology, dendritic cell, monocyte-derived dendritic cell, PMID 17785777
NFKB1 interacts with IL29 (physical association; IL29 dna). affinity chromatography technology, dendritic cell, monocyte-derived dendritic cell, PMID 17785777